sapanisertib
Mus musculus, Comparative Toxicogenomics Database, MeSH C572449

Sapanisertib results in decreased expression of protein modified form:
- EIF4BP1, Rps6 (PMID 29384525)

Sapanisertib results in increased phosphorylation of protein:
- Mapk1, Mapk3 (PMID 29384525)

Effects on cell and tissue processes:
- MTOR gene mutant form inhibits the reaction [sapanisertib affects activation of protein kinase B activity], in Pancreas, Cell Line, Tumor (PMID 29384525)
- sapanisertib affects activation of protein kinase B activity, in Pancreas, Cell Line, Tumor (PMID 29384525)
- 2-(1H-indazol-4-yl)-6-(4-methanesulfonylpiperazin-1-ylmethyl)-4-morpholin-4-ylthieno(3,2-d)pyrimidine promotes the reaction [sapanisertib results in increased negative regulation of cell population proliferation], in Pancreas, Cell Line, Tumor (PMID 29384525)
- mirdametinib promotes the reaction [sapanisertib results in increased negative regulation of cell population proliferation], in Pancreas, Cell Line, Tumor (PMID 29384525)
- MK 2206 promotes the reaction [sapanisertib results in increased negative regulation of cell population proliferation], in Pancreas, Cell Line, Tumor (PMID 29384525)
- MTOR gene mutant form inhibits the reaction [sapanisertib results in increased negative regulation of cell population proliferation], in Pancreas, Cell Line, Tumor (PMID 29384525)
- sapanisertib results in increased negative regulation of cell population proliferation, in Pancreas, Cell Line, Tumor (PMID 29384525)
- sapanisertib results in increased negative regulation of G1/S transition of mitotic cell cycle, in Pancreas, Cell Line, Tumor (PMID 29384525)
